MOS (Homo sapiens): relations recorded in PhosphoSitePlus

MOS controls phosphorylation of VIM [PMID 14762106, 17024653, 17287340, 17924679, 18669648, 18691976 and 35 more].